Organism: Alteromonas mediterranea (strain DSM 17117 / CIP 110805 / LMG 28347 / Deep ecotype)

Sub-pathway: succinate from succinyl-CoA (ligase route)
Step 1 of 1: Succinate--CoA ligase [ADP-forming] subunit beta, gene sucC (MADE_1009505), UniProt B4RYG2, EC 6.2.1.5
  succinyl-CoA + ADP + phosphate => succinate + ATP + CoA [RHEA:17661]
  succinyl-CoA + GDP + phosphate => GTP + succinate + CoA [RHEA:22120]
  Cofactors: Mg(2+)
  Function: Succinyl-CoA synthetase functions in the citric acid cycle (TCA), coupling the hydrolysis of succinyl-CoA to the synthesis of either ATP or GTP and thus represents the only step of substrate-level phosphorylation in the TCA. The beta subunit provides nucleotide specificity of the enzyme and binds the substrate succinate, while the binding sites for coenzyme A and phosphate are found in the alpha subunit.
  Evidence for the pathway: by sequence model

Pathway: tricarboxylic acid cycle (carbohydrate metabolism) in Alteromonas mediterranea (strain DSM 17117 / CIP 110805 / LMG 28347 / Deep ecotype).
